1,2-(9Z,12Z-octadecadienoyl)-3-O-[alpha-D-galactosyl-(1->6)-O-beta-D-galactosyl]-sn-glycerol (cpd25033) in ModelSEED biochemistry

formula C51H88O15, charge 0, mass 940.0; SMILES CCCCC/C=C\C/C=C\CCCCCCCC(=O)OC[C@H](CO[C@@H]1O[C@H](CO[C@@H]2O[C@H](CO)[C@H](O)[C@H](O)[C@H]2O)[C@H](O)[C@H](O)[C@H]1O)OC(=O)CCCCCCC/C=C\C/C=C\CCCCC; InChIKey MUUBILNSVLPLLL-MEZUJYBGSA-N

Synonyms: 1-18:2-2-18:2-digalactosyldiacylglycerol; 18:2-18:2-DGDG

MetaCyc CPD-8082

Formed in:
- UDP-galactose + 1,2-(9Z,12Z-octadecadienoyl)-3-O-beta-D-galactosyl-sn-glycerol <=> UDP + H+ + 1,2-(9Z,12Z-octadecadienoyl)-3-O-[alpha-D-galactosyl-(1->6)-O-beta-D-galactosyl]-sn-glycerol (rxn37848)
Consumed in:
- 1,2-(9Z,12Z-octadecadienoyl)-3-O-[alpha-D-galactosyl-(1->6)-O-beta-D-galactosyl]-sn-glycerol <=> 2 H+ + 1-18:3-2-18:2-digalactosyldiacylglycerol (rxn24793, EC 1.14.99.-)
- 1,2-(9Z,12Z-octadecadienoyl)-3-O-[alpha-D-galactosyl-(1->6)-O-beta-D-galactosyl]-sn-glycerol <=> 2 H+ + 1-(9Z,12Z-octadecenoyl)-2-(9Z,12Z,15Z-octadecatrienoyl)-3-O-[alpha-D-galactosyl-(1->6)-O-beta-D-galactosyl]-sn-glycerol (rxn24797, EC 1.14.99.-)
- O2 + 2 H+ + 1,2-(9Z,12Z-octadecadienoyl)-3-O-[alpha-D-galactosyl-(1->6)-O-beta-D-galactosyl]-sn-glycerol + 2 Reduced-ferredoxins <=> 2 H2O + 1-(9Z,12Z-octadecenoyl)-2-(9Z,12Z,15Z-octadecatrienoyl)-3-O-[alpha-D-galactosyl-(1->6)-O-beta-D-galactosyl]-sn-glycerol + 2 Oxidized-ferredoxins (rxn46071)
- O2 + 2 H+ + 1,2-(9Z,12Z-octadecadienoyl)-3-O-[alpha-D-galactosyl-(1->6)-O-beta-D-galactosyl]-sn-glycerol + 2 Reduced-ferredoxins <=> 2 H2O + 1-18:3-2-18:2-digalactosyldiacylglycerol + 2 Oxidized-ferredoxins (rxn47611)